Organism: Homo sapiens

Regulation collected from pathway and interaction resources:
1. SLIT1 (Slit homolog 1 protein) activates [this gene product] [CellChatDB, CellPhoneDB, CellTalkDB, Fantom5, HPMR, HPRD, ICELLNET, KEGG, Ramilowski2015, SPIKE, Wang, connectomeDB2020, iTALK; PMID 10102268, 10433822, 14761655, 21600986, 16713569]
2. ABL1 (Tyrosine-protein kinase ABL1) inhibits (majority of sources) or activates [this gene product] [HPRD, KEGG, PhosphoPoint, PhosphoSite, SIGNOR, SPIKE, dbPTM, iPTMnet; PMID 10892742, 17618275, 20841568]
3. SLIT2 (Slit homolog 2 protein) activates [this gene product] [CellChatDB, CellPhoneDB, CellTalkDB, DIP, Fantom5, HINT, HPMR, HPRD, KEGG, Lit-BM-17, Ramilowski2015, Wang, connectomeDB2020, iTALK; PMID 10102268, 31217826, 17848514]
4. [this gene product] ([this gene product]) acts on [this gene product] [HINT, connectomeDB2020; PMID 12504588, 30595454]
5. SLIT3 (Slit homolog 3 protein) activates [this gene product] [CellTalkDB, KEGG, connectomeDB2020; PMID 30288875, 19741192]
6. MPIG6B (Megakaryocyte and platelet inhibitory receptor G6b) acts on [this gene product] [Cellinker, Wojtowicz2020; PMID 32822567]
7. NCAM1 (Neural cell adhesion molecule 1) activates [this gene product] [CellTalkDB, Fantom5, HPMR, Ramilowski2015, Wang, connectomeDB2020, iTALK; PMID 16226035]
8. Signalling regulators without a cited paper, each inhibits [this gene product]: PLAAT4, ROBO3 [KEGG]
9. AR (Androgen receptor) regulates transcription of [this gene product] [HTRIdb; PMID 20610535]
10. E2F4 (Transcription factor E2F4) regulates transcription of [this gene product] [HTRIdb; PMID 17531812]
11. FOXG1 (Forkhead box protein G1) represses transcription of [this gene product] [Pavlidis2021; PMID 30392794]
12. FOXP3 (Forkhead box protein P3) regulates transcription of [this gene product] [HTRIdb; PMID 20554955]
13. NFIA (Nuclear factor 1 A-type) induces transcription of [this gene product] [SIGNOR; PMID 31838646]
14. NFIB (Nuclear factor 1 B-type) induces transcription of [this gene product] [SIGNOR; PMID 31838646]
15. NFIX (Nuclear factor 1 X-type) induces transcription of [this gene product] [SIGNOR; PMID 31838646]
16. ZBTB18 (Zinc finger and BTB domain-containing protein 18) represses transcription of [this gene product] [Pavlidis2021; PMID 30392794]
17. hsa-miR-218 targets the mRNA of [this gene product] [miRTarBase; PMID 20300657, 21385904, 28323002]
18. hsa-miR-29a-3p targets the mRNA of [this gene product] [miRTarBase; PMID 25997819, 26252416]
19. hsa-miR-148b targets the mRNA of [this gene product] [miRecords; PMID 21205300]
20. hsa-miR-29b targets the mRNA of [this gene product] [miRTarBase; PMID 36277474]
21. Phosphorylation at Tyr1038 by ABL1 [PhosphoSite, dbPTM; PMID 10892742]
22. Phosphorylation at Tyr1073 by ABL1 [PhosphoSite, SIGNOR, dbPTM; PMID 10892742]
23. Phosphorylation at Tyr1114 by ABL1 [HPRD, PhosphoSite, dbPTM; PMID 10892742]
24. Binding partners, no direction known: MAPK14 [SPIKE; PMID 20936779]; ROBO2 [HPRD, SPIKE; PMID 12504588, 17145710]; TUBB3 [HPRD, SPIKE; PMID 16169070, 17145710]

Intercellular roles and location: adhesion, cell adhesion, cell surface, cell surface ligand, extracellular, intracellular, plasma membrane, plasma membrane transmembrane, receptor, transmembrane, transmembrane predicted

Target: ROBO1
Identifier: Q9Y6N7
Protein name: Roundabout homolog 1